Neurotrophic factor-mediated Trk receptor signaling

Organism: Homo sapiens
Source: NCI-Nature Pathway Interaction Database trkrpathway

Outcomes:
- neuron apoptosis: inhibited by: SHC 2-3/Grb2 {active}
- axon guidance: activated by: CDC42/GTP {active}
- ubiquitin-dependent protein catabolic process: activated by: NGF (dimer)/TRKA/NEDD4-2 {inactive}
- Schwann cell development: activated by: CDC42/GTP {active}
- Schwann cell development: activated by: RAC1/GTP {active, form 1}
- Schwann cell development: activated by: JNK cascade
- MAPKKK cascade: activated by: SHC 2-3/Grb2 {active}
- MAPKKK cascade: inhibited by: NGF (dimer)/TRKA/GIPC/GAIP {active}
- MAPKKK cascade: activated by: NGF (dimer)/TRKA/FAIM {active}
- neuron projection morphogenesis: activated by: STAT3 (dimer) {active, form 3}
- neuron projection morphogenesis: activated by: RAC1/GTP {active, form 1}
- neuron projection morphogenesis: activated by: TID1 (DNAJA3) {active, O4'-phospho-L-tyrosine}

Steps (the source gives no order; links and order are inferred where one step's product is used by another):

(1) Transport
Equation: NGF/NGFR-active {active} [integral to membrane] => NGF/NGFR-active {active} [endosome]
Catalyst: EHD4 {active}
Where:
  NGF/NGFR-active {active} = any of NGF (dimer)/TRKA {active}, NT3 (dimer)/TRKC {active}, BDNF (dimer)/TRKB {active, form 2}, NT-4/5 (dimer)/TRKB {active}
  NGF (dimer)/TRKA {active} = complex of 2 TRKA (NTRK1) {N4-glycosyl-L-asparagine, O4'-phospho-L-tyrosine at 490, O4'-phospho-L-tyrosine at 670, O4'-phospho-L-tyrosine at 674, O4'-phospho-L-tyrosine at 675, O4'-phospho-L-tyrosine at 785}, 2 NGF
  NT3 (dimer)/TRKC {active} = complex of 2 TRKC (NTRK3) {N4-glycosyl-L-asparagine, O4'-phospho-L-tyrosine at 516, O4'-phospho-L-tyrosine at 705, O4'-phospho-L-tyrosine at 709, O4'-phospho-L-tyrosine at 710, O4'-phospho-L-tyrosine at 820}, 2 NT3 (NTF3)
  BDNF (dimer)/TRKB {active, form 2} = complex of 2 TRKB (NTRK2) {O4'-phospho-L-tyrosine at 576, O4'-phospho-L-tyrosine at 702, O4'-phospho-L-tyrosine at 706, O4'-phospho-L-tyrosine at 707, O4'-phospho-L-tyrosine at 817}, 2 BDNF
  NT-4/5 (dimer)/TRKB {active} = complex of 2 TRKB (NTRK2) {N4-glycosyl-L-asparagine, O4'-phospho-L-tyrosine at 516, O4'-phospho-L-tyrosine at 702, O4'-phospho-L-tyrosine at 706, O4'-phospho-L-tyrosine at 707, O4'-phospho-L-tyrosine at 817}, 2 NT-4/5 (NTF4)
Evidence (PubMed): 15917464
Leads to: step 13, step 23, step 25, step 27, step 29, step 19, step 9, step 3, step 2, step 17, step 4, step 31

(2)
Equation: SHC (SHC1) + FRS2 family => SHC (SHC1) {active, O4'-phospho-L-tyrosine at 349, O4'-phospho-L-tyrosine at 350, O4'-phospho-L-tyrosine at 427} + FRS2 family-active {active}
Catalyst: NGF/NGFR-active {active} [endosome]
Where:
  FRS2 family = any of FRS2beta (FRS3) {N-myristoyl-glycine at 2}, Frs2 {N-myristoyl-glycine at 2}
  FRS2 family-active {active} = any of FRS2beta (FRS3) {active, N-myristoyl-glycine at 2, O4'-phospho-L-tyrosine at 417, O4'-phospho-L-tyrosine at 455}, Frs2 {active, N-myristoyl-glycine at 2, O4'-phospho-L-tyrosine at 196, O4'-phospho-L-tyrosine at 306, O4'-phospho-L-tyrosine at 349, O4'-phospho-L-tyrosine at 392, O4'-phospho-L-tyrosine at 436}
Evidence (PubMed): 16697063, 8155326, 10629055, 7657612, 10092678, 8226808
Leads to: step 13, step 3, step 17, step 8

(3) Complex assembly
Equation: SHP2 (PTPN11) {O4'-phospho-L-tyrosine} [cytoplasm] + FRS2 family-active {active} => FRS2 family/SHP2 {active}
Catalyst: NGF/NGFR-active {active} [endosome]
Where:
  FRS2 family/SHP2 {active} = complex of FRS2 family-active {active}, SHP2 (PTPN11) {O4'-phospho-L-tyrosine}
Evidence (PubMed): 9632781, 16697063
Leads to: step 4, step 7

(4) Complex assembly
Equation: CRK family [cytoplasm] + FRS2 family/SHP2 {active} => FRS2 family/SHP2/CRK family {active}
Catalyst: NGF/NGFR-active {active} [endosome]
Where:
  CRK family = any of CRKL, Crk
  FRS2 family/SHP2/CRK family {active} = complex of FRS2 family-active {active}, CRK family, SHP2 (PTPN11) {O4'-phospho-L-tyrosine}
Evidence (PubMed): 11278445
Leads to: step 5

(5) Complex assembly
Equation: C3G (RAPGEF1) {O4'-phospho-L-tyrosine} + GAB2 + FRS2 family/SHP2/CRK family {active} => FRS2 family/SHP2/CRK family/C3G/GAB2 {active}
Where:
  FRS2 family/SHP2/CRK family/C3G/GAB2 {active} = complex of FRS2 family-active {active}, C3G (RAPGEF1) {O4'-phospho-L-tyrosine}, GAB2, CRK family, SHP2 (PTPN11) {O4'-phospho-L-tyrosine}
Evidence (PubMed): 7512734, 11278445, 11466412
Leads to: step 6

(6)
Equation: RAP1/GDP {inactive} [integral to membrane] + GTP => GDP + Rap1/GTP {active} [endosome]
Catalyst: FRS2 family/SHP2/CRK family/C3G/GAB2 {active}
Where:
  RAP1/GDP {inactive} = complex of GDP, RAP1
  RAP1 = any of RAP1B, RAP1A
  Rap1/GTP {active} = complex of RAP1, GTP
Evidence (PubMed): 11278445, 11466412
Leads to: step 60

(7) Complex assembly
Equation: GRB2/SOS1 {form 1} + FRS2 family/SHP2 {active} => FRS2 family/SHP2/GRB2/SOS1 {active}
Where:
  GRB2/SOS1 {form 1} = complex of Grb2, SOS1
  FRS2 family/SHP2/GRB2/SOS1 {active} = complex of FRS2 family-active {active}, Grb2, SHP2 (PTPN11) {O4'-phospho-L-tyrosine}, SOS1
Evidence (PubMed): 9632781
Leads to: step 15

(8) Complex assembly
Equation: SHC (SHC1) {active, O4'-phospho-L-tyrosine at 349, O4'-phospho-L-tyrosine at 350, O4'-phospho-L-tyrosine at 427} + GRB2/SOS1 {form 1} => SHC/GRB2/SOS1 {active, form 2} [integral to membrane]
Where:
  SHC/GRB2/SOS1 {active, form 2} = complex of SHC (SHC1) {active, O4'-phospho-L-tyrosine at 349, O4'-phospho-L-tyrosine at 350, O4'-phospho-L-tyrosine at 427}, Grb2, SOS1
Evidence (PubMed): 8288573
Leads to: step 9, step 16

(9) Complex assembly
Equation: SHC/GRB2/SOS1 {active, form 2} [integral to membrane] + GAB1 [cytoplasm] => SHC/GRB2/SOS1/GAB1 {active} [integral to membrane]
Catalyst: NGF/NGFR-active {active} [endosome]
Where:
  SHC/GRB2/SOS1/GAB1 {active} = complex of SHC (SHC1) {active, O4'-phospho-L-tyrosine at 349, O4'-phospho-L-tyrosine at 350, O4'-phospho-L-tyrosine at 427}, GAB1 {O4'-phospho-L-tyrosine at 259}, Grb2, SOS1
Evidence (PubMed): 9356464
Leads to: step 10, step 12

(10) Complex assembly
Equation: PI3K {form 2} [cytoplasm] + SHC/GRB2/SOS1/GAB1 {active} [integral to membrane] => SHC/Grb2/SOS1/GAB1/PI3K {active} [integral to membrane]
Where:
  PI3K {form 2} = complex of P110-alpha (PIK3CA), PIK3R1
  SHC/Grb2/SOS1/GAB1/PI3K {active} = complex of P110-alpha (PIK3CA), PIK3R1, SHC (SHC1) {active, O4'-phospho-L-tyrosine at 349, O4'-phospho-L-tyrosine at 350, O4'-phospho-L-tyrosine at 427}, GAB1 {O4'-phospho-L-tyrosine at 259}, Grb2, SOS1
Evidence (PubMed): 8384556, 9356464, 9099755
Leads to: step 11

(11) Complex assembly
Inputs: SHC/Grb2/SOS1/GAB1/PI3K {active}
Takes place in: integral to membrane

(12)
Equation: MEK1 (MAP2K1) => MEK1 (MAP2K1) {active, O-phospho-L-serine at 218, O-phospho-L-serine at 222}
Takes place in: cytoplasm
Catalyst: SHC/GRB2/SOS1/GAB1 {active} [integral to membrane]
Evidence (PubMed): 10601297

(13) Complex assembly
Equation: SHC (SHC1) {active, O4'-phospho-L-tyrosine at 349, O4'-phospho-L-tyrosine at 350, O4'-phospho-L-tyrosine at 427} + RasGAP (RASA1) => SHC/RasGAP {active}
Catalyst: NGF/NGFR-active {active} [endosome]
Where:
  SHC/RasGAP {active} = complex of SHC (SHC1) {active, O4'-phospho-L-tyrosine at 349, O4'-phospho-L-tyrosine at 350, O4'-phospho-L-tyrosine at 427}, RasGAP (RASA1) {O4'-phospho-L-tyrosine at 460}
Evidence (PubMed): 8384556, 8155326, 1604323
Leads to: step 14

(14)
Equation: RAS family/GDP {active} => RAS family/GDP {inactive}
Takes place in: plasma membrane
Catalyst: SHC/RasGAP {active}
Where:
  RAS family/GDP {active} = complex of RAS family, GTP
  RAS family = any of H-RAS isoform 2 (HRAS), K-RAS isoform 2A (KRAS), H-RAS isoform 1 (HRAS), K-RAS isoform 2B (KRAS), N-RAS (NRAS)
  RAS family/GDP {inactive} = complex of GDP, RAS family
Evidence (PubMed): 8155326, 1604323
Leads to: step 24, step 15, step 18, step 16, step 43

(15)
Equation: RAS family/GDP {inactive} [plasma membrane] + GTP => GDP + RAS family/GDP {active} [plasma membrane]
Catalyst: FRS2 family/SHP2/GRB2/SOS1 {active}
Evidence (PubMed): 9285826

(16)
Equation: RAS family/GDP {inactive} [plasma membrane] + GTP => GDP + RAS family/GDP {active} [plasma membrane]
Catalyst: SHC/GRB2/SOS1 {active, form 2} [integral to membrane]
Evidence (PubMed): 1604323

(17) Complex assembly
Equation: GRB2/SOS1 {form 1} + FRS2 family-active {active} => FRS2 family/GRB2/SOS1 {active}
Catalyst: NGF/NGFR-active {active} [endosome]
Where:
  FRS2 family/GRB2/SOS1 {active} = complex of FRS2 family-active {active}, Grb2, SOS1
Evidence (PubMed): 16697063, 9182757
Leads to: step 18

(18)
Equation: RAS family/GDP {inactive} [plasma membrane] + GTP => GDP + RAS family/GDP {active} [plasma membrane]
Catalyst: FRS2 family/GRB2/SOS1 {active}
Evidence (PubMed): 9182757

(19)
Equation: KIDINS220 => KIDINS220 {active}
Catalyst: NGF/NGFR-active {active} [endosome]
Evidence (PubMed): 16284401, 11150334, 15167895
Leads to: step 20

(20) Complex assembly
Equation: CRKL [cytoplasm] + KIDINS220 {active} => KIDINS220/CRKL {active}
Where:
  KIDINS220/CRKL {active} = complex of CRKL, KIDINS220
Evidence (PubMed): 16284401, 15167895
Leads to: step 21

(21) Complex assembly
Equation: C3G (RAPGEF1) {O4'-phospho-L-tyrosine} + KIDINS220/CRKL {active} => KIDINS220/CRKL/C3G {active}
Where:
  KIDINS220/CRKL/C3G {active} = complex of C3G (RAPGEF1), CRKL, KIDINS220
Evidence (PubMed): 16284401
Leads to: step 22

(22)
Equation: RAP1/GDP {inactive} [integral to membrane] + GTP => GDP + Rap1/GTP {active} [endosome]
Catalyst: KIDINS220/CRKL/C3G {active}
Evidence (PubMed): 16284401, 15167895
Leads to: step 60

(23) Complex assembly
Equation: SH2B family + GRB2/SOS1 {form 1} => SH2B family/GRB2/SOS1 {active}
Catalyst: NGF/NGFR-active {active} [endosome]
Where:
  SH2B family = complex of SH2B
  SH2B = any of SH2B1/APS (heteropentamer), APS (homopentamer), SH2B1 (homopentamer)
  SH2B family/GRB2/SOS1 {active} = complex of SH2B {active}, Grb2, SOS1
  SH2B {active} = any of SH2B1/APS (heteropentamer), APS (homopentamer), SH2B1 (homopentamer)
Evidence (PubMed): 9856458
Leads to: step 24

(24)
Equation: RAS family/GDP {inactive} [plasma membrane] + GTP => GDP + RAS family/GDP {active} [plasma membrane]
Catalyst: SH2B family/GRB2/SOS1 {active}
Evidence (PubMed): 9856458

(25)
Equation: RIT1/GDP {inactive} + GTP => GDP + RIT1/GTP {active}
Catalyst: NGF/NGFR-active {active} [endosome]
Where:
  RIT1/GDP {inactive} = complex of RIT1, GDP
  RIT1/GTP {active} = complex of RIT1, GTP
Evidence (PubMed): 15632082
Leads to: step 26

(26) Complex assembly
Inputs: RIT1/GTP {active}

(27)
Equation: RIN/GDP {inactive} + GTP => RIN/GTP {active} + GDP
Catalyst: NGF/NGFR-active {active} [endosome]
Where:
  RIN/GDP {inactive} = complex of RIN (RIT2), GDP
  RIN/GTP {active} = complex of RIN (RIT2), GTP
Evidence (PubMed): 16157584
Leads to: step 28

(28) Complex assembly
Inputs: RIN/GTP {active}

(29) Complex assembly
Equation: 2 STAT3 => STAT3 (dimer) {active, form 3}
Catalyst: NGF/NGFR-active {active} [endosome]
Where:
  STAT3 (dimer) {active, form 3} = complex of 2 STAT3 {O-phospho-L-serine at 727}
Evidence (PubMed): 16611639
Leads to: step 30, neuron projection morphogenesis

(30) Gene expression
Product: Cyclin D1 (CCND1)
Activated by: STAT3 (dimer) {active, form 3}
Evidence (PubMed): 16611639

(31)
Equation: PLCgamma1 (PLCG1) => PLCgamma1 (PLCG1) {active, O4'-phospho-L-tyrosine at 771, O4'-phospho-L-tyrosine at 783, O4'-phospho-L-tyrosine at 1253}
Takes place in: cytoplasm
Catalyst: NGF/NGFR-active {active} [endosome]
Evidence (PubMed): 8155326, 7510697, 8344249, 8106527, 9099755, 1831195, 8384556, 7657612, 8226808
Leads to: step 32

(32)
Inputs: PLCgamma1 (PLCG1) {active, O4'-phospho-L-tyrosine at 771, O4'-phospho-L-tyrosine at 783, O4'-phospho-L-tyrosine at 1253}
Takes place in: cytoplasm

(33) Complex assembly
Equation: NGF (dimer) [extracellular region] + 2 TRKA (NTRK1) {N4-glycosyl-L-asparagine} [integral to membrane] => NGF (dimer)/TRKA {active} [integral to membrane]
Catalyst: SH2B1 (homopentamer) [plasma membrane] | p75(NTR) (NGFR) {N4-glycosyl-L-asparagine} [integral to membrane]
Inhibited by: NRAGE (MAGED1)
Where:
  NGF (dimer) = complex of 2 NGF
  SH2B1 (homopentamer) = complex of 5 SH2B1
Evidence (PubMed): 1280261, 10235685, 8155326, 1850821, 11238898, 7510697, 1849459, 9099755, 10490030, 8382740, 10985348, 8356095, 1850549, 11425862
Leads to: step 34, step 47, step 49, step 48

(34) Transport
Equation: NGF (dimer)/TRKA {active} [integral to membrane] => NGF (dimer)/TRKA {active} [endosome]
Catalyst: PI3K {form 2} [cytoplasm]
Evidence (PubMed): 11027277
Leads to: step 38, step 39, step 41, step 44, step 35, step 45

(35)
Equation: RhoG/GDP {inactive} + GTP => GDP + RhoG/GTP {active}
Catalyst: NGF (dimer)/TRKA {active} [endosome]
Where:
  RhoG/GDP {inactive} = complex of RhoG, GDP (ACKR1)
  RhoG/GTP {active} = complex of RhoG, GTP
Evidence (PubMed): 12879077
Leads to: step 36

(36) Complex assembly
Equation: DOCK1 + ELMO1 + RhoG/GTP {active} => RhoG/GTP/ELMO1/DOCK1 {active}
Where:
  RhoG/GTP/ELMO1/DOCK1 {active} = complex of RhoG, DOCK1, ELMO1, GTP
Evidence (PubMed): 12879077
Leads to: step 37

(37)
Equation: RAC1/GDP {inactive, form 1} + GTP => GDP + RAC1/GTP {active, form 1}
Catalyst: RhoG/GTP/ELMO1/DOCK1 {active}
Where:
  RAC1/GDP {inactive, form 1} = complex of Rac1, GDP
  RAC1/GTP {active, form 1} = complex of Rac1, GTP
Evidence (PubMed): 12879077
Leads to: Schwann cell development, neuron projection morphogenesis

(38)
Equation: SHC 2-3 => SHC 2-3 {active}
Catalyst: NGF (dimer)/TRKA {active} [endosome]
Where:
  SHC 2-3 = any of SHC3, Sck (SHC2)
  SHC 2-3 {active} = any of SHC3, Sck (SHC2)
Evidence (PubMed): 12006576
Leads to: step 57

(39) Complex assembly
Equation: NGF (dimer)/TRKA {active} [endosome] + MATK => NGF (dimer)/TRKA/MATK {active} [endosome]
Where:
  NGF (dimer)/TRKA/MATK {active} = complex of 2 TRKA (NTRK1) {N4-glycosyl-L-asparagine, O4'-phospho-L-tyrosine at 490, O4'-phospho-L-tyrosine at 670, O4'-phospho-L-tyrosine at 674, O4'-phospho-L-tyrosine at 675, O4'-phospho-L-tyrosine at 785}, 2 NGF, MATK
Evidence (PubMed): 10329710
Leads to: step 40

(40)
Equation: Erk1-2 => Erk1-2-active (MAPK3) {active}
Catalyst: NGF (dimer)/TRKA/MATK {active} [endosome]
Where:
  Erk1-2 = any of Erk1 (MAPK3), Erk2 (MAPK1)
  Erk1-2-active (MAPK3) {active} = any of Erk1 (MAPK3) {active, O-phospho-L-threonine at 201, O4'-phospho-L-tyrosine at 203}, Erk2 (MAPK1) {active, O-phospho-L-threonine at 182, O4'-phospho-L-tyrosine at 184}
Evidence (PubMed): 10329710
Leads to: neuron projection morphogenesis

(41)
Equation: RASGRF1 => RASGRF1 {active, O4'-phospho-L-tyrosine}
Catalyst: NGF (dimer)/TRKA {active} [endosome]
Evidence (PubMed): 15513915, 10691301
Leads to: step 42, step 43

(42)
Equation: RAC1/GDP {inactive, form 1} + GTP => GDP + RAC1/GTP {active, form 1}
Catalyst: RASGRF1 {active, O4'-phospho-L-tyrosine}
Evidence (PubMed): 16481401
Leads to: Schwann cell development, neuron projection morphogenesis

(43)
Equation: RAS family/GDP {inactive} [plasma membrane] + GTP => GDP + RAS family/GDP {active} [plasma membrane]
Catalyst: RASGRF1 {active, O4'-phospho-L-tyrosine}
Evidence (PubMed): 16481401

(44)
Equation: TID1 (DNAJA3) => TID1 (DNAJA3) {active, O4'-phospho-L-tyrosine}
Catalyst: NGF (dimer)/TRKA {active} [endosome]
Evidence (PubMed): 15753086
Leads to: neuron projection morphogenesis

(45) Complex assembly
Equation: GRIT + NGF (dimer)/TRKA {active} [endosome] => NGF (dimer)/TRKA/GRIT {active} [endosome]
Where:
  NGF (dimer)/TRKA/GRIT {active} = complex of GRIT, 2 TRKA (NTRK1) {N4-glycosyl-L-asparagine, O4'-phospho-L-tyrosine at 490, O4'-phospho-L-tyrosine at 670, O4'-phospho-L-tyrosine at 674, O4'-phospho-L-tyrosine at 675, O4'-phospho-L-tyrosine at 785}, 2 NGF
Evidence (PubMed): 12446789
Leads to: step 46

(46)
Equation: Rho family GTPase => Rho Family GTPase-active {active}
Catalyst: NGF (dimer)/TRKA/GRIT {active} [endosome]
Where:
  Rho family GTPase = any of RAC1/GDP {inactive, form 1}, RhoA/GDP {inactive}, CDC42/GDP {inactive}
  RhoA/GDP {inactive} = complex of GDP, RHOA
  CDC42/GDP {inactive} = complex of CDC42, GDP
  Rho Family GTPase-active {active} = any of RhoA/GTP {active}, CDC42/GTP {active}, RAC1/GTP {active, form 1}
  RhoA/GTP {active} = complex of GTP, RHOA
  CDC42/GTP {active} = complex of CDC42, GTP
Evidence (PubMed): 12446789

(47) Complex assembly
Equation: GAIP (RGS19) [plasma membrane] + NGF (dimer)/TRKA {active} [integral to membrane] + GIPC (GIPC1) [plasma membrane] => NGF (dimer)/TRKA/GIPC/GAIP {active} [endosome]
Catalyst: DNM1 | Dynein Light chain (DYNLT1)
Where:
  NGF (dimer)/TRKA/GIPC/GAIP {active} = complex of 2 TRKA (NTRK1) {N4-glycosyl-L-asparagine, O4'-phospho-L-tyrosine at 490, O4'-phospho-L-tyrosine at 670, O4'-phospho-L-tyrosine at 674, O4'-phospho-L-tyrosine at 675, O4'-phospho-L-tyrosine at 785}, GIPC (GIPC1), 2 NGF, GAIP (RGS19)
Evidence (PubMed): 11251075, 16187212
Leads to: MAPKKK cascade

(48) Complex assembly
Equation: FAIM + NGF (dimer)/TRKA {active} [integral to membrane] => NGF (dimer)/TRKA/FAIM {active} [integral to membrane]
Where:
  NGF (dimer)/TRKA/FAIM {active} = complex of 2 TRKA (NTRK1) {N4-glycosyl-L-asparagine, O4'-phospho-L-tyrosine at 490, O4'-phospho-L-tyrosine at 670, O4'-phospho-L-tyrosine at 674, O4'-phospho-L-tyrosine at 675, O4'-phospho-L-tyrosine at 785}, FAIM, 2 NGF
Evidence (PubMed): 15520226
Leads to: MAPKKK cascade

(49) Complex assembly
Equation: NGF (dimer)/TRKA {active} [integral to membrane] + Atypical PKCs + p62 (SQSTM1) => NGF (dimer)/TRKA/p62/Atypical PKCs {active} [integral to membrane]
Where:
  Atypical PKCs = any of PKC iota (PRKCI), PKC zeta (PRKCZ)
  NGF (dimer)/TRKA/p62/Atypical PKCs {active} = complex of 2 TRKA (NTRK1) {N4-glycosyl-L-asparagine, O4'-phospho-L-tyrosine at 490, O4'-phospho-L-tyrosine at 670, O4'-phospho-L-tyrosine at 674, O4'-phospho-L-tyrosine at 675, O4'-phospho-L-tyrosine at 785}, 2 NGF, p62 (SQSTM1), Atypical PKCs
Evidence (PubMed): 11244088

(50) Complex assembly
Equation: NT3 (dimer) [extracellular region] + 2 TRKC (NTRK3) {N4-glycosyl-L-asparagine} [integral to membrane] => NT3 (dimer)/TRKC {active} [integral to membrane]
Where:
  NT3 (dimer) = complex of 2 NT3 (NTF3)
Evidence (PubMed): 1653651
Leads to: step 51, step 53

(51) Complex assembly
Equation: Tiam1 + RAS family/GDP {active} [plasma membrane] => RAS family/GTP/Tiam1 {active} [plasma membrane]
Catalyst: NT3 (dimer)/TRKC {active} [integral to membrane]
Where:
  RAS family/GTP/Tiam1 {active} = complex of Tiam1, RAS family, GTP
Evidence (PubMed): 16203995
Leads to: step 52

(52)
Equation: RAC1/GDP {inactive, form 1} + GTP => GDP + RAC1/GTP {active, form 1}
Catalyst: RAS family/GTP/Tiam1 {active} [plasma membrane]
Evidence (PubMed): 16203995
Leads to: Schwann cell development, neuron projection morphogenesis

(53)
Equation: DBS (MCF2L) => DBS (MCF2L) {active, O4'-phospho-L-tyrosine}
Catalyst: NT3 (dimer)/TRKC {active} [integral to membrane]
Evidence (PubMed): 15758069
Leads to: step 54

(54)
Equation: GTP + CDC42/GDP {inactive} [plasma membrane] => CDC42/GTP {active} [plasma membrane] + GDP
Catalyst: DBS (MCF2L) {active, O4'-phospho-L-tyrosine}
Evidence (PubMed): 15758069
Leads to: Schwann cell development, axon guidance

(55) Complex assembly
Equation: 2 TRKB (NTRK2) {N4-glycosyl-L-asparagine} [integral to membrane] + BDNF (dimer) [extracellular region] => BDNF (dimer)/TRKB {active, form 1} [integral to membrane]
Where:
  BDNF (dimer) = complex of 2 BDNF
  BDNF (dimer)/TRKB {active, form 1} = complex of 2 BDNF, 2 TRKB (NTRK2) {N4-glycosyl-L-asparagine, O4'-phospho-L-tyrosine at 516, O4'-phospho-L-tyrosine at 702, O4'-phospho-L-tyrosine at 706, O4'-phospho-L-tyrosine at 707, O4'-phospho-L-tyrosine at 817}
Evidence (PubMed): 8106527, 1710174
Leads to: step 61, step 56, step 58, step 62

(56)
Equation: SHC 2-3 => SHC 2-3 {active}
Catalyst: BDNF (dimer)/TRKB {active, form 1} [integral to membrane]
Evidence (PubMed): 12006576
Leads to: step 57

(57) Complex assembly
Equation: SHC 2-3 {active} + Grb2 => SHC 2-3/Grb2 {active}
Where:
  SHC 2-3/Grb2 {active} = complex of SHC 2-3, Grb2
Evidence (PubMed): 12006576
Leads to: MAPKKK cascade, neuron apoptosis

(58) Transport
Equation: BDNF (dimer)/TRKB {active, form 1} [integral to membrane] => BDNF (dimer)/TRKB {active, form 1} [endosome]
Catalyst: EHD4 {active}
Evidence (PubMed): 15917464
Leads to: step 59

(59)
Equation: RAP1/GDP {inactive} [integral to membrane] + GTP => GDP + Rap1/GTP {active} [endosome]
Catalyst: BDNF (dimer)/TRKB {active, form 1} [endosome]
Evidence (PubMed): 17003042
Leads to: step 60

(60) Complex assembly
Inputs: Rap1/GTP {active}
Takes place in: endosome

(61)
Equation: GTP + CDC42/GDP {inactive} [plasma membrane] => CDC42/GTP {active} [plasma membrane] + GDP
Catalyst: BDNF (dimer)/TRKB {active, form 1} [integral to membrane]
Evidence (PubMed): 12510192
Leads to: Schwann cell development, axon guidance

(62) Complex assembly
Equation: GIPC (GIPC1) [plasma membrane] + BDNF (dimer)/TRKB {active, form 1} [integral to membrane] => BDNF (dimer)/TRKB/GIPC {active} [endosome]
Catalyst: Dynein Light chain (DYNLT1)
Where:
  BDNF (dimer)/TRKB/GIPC {active} = complex of GIPC (GIPC1), 2 BDNF, 2 TRKB (NTRK2) {N4-glycosyl-L-asparagine, O4'-phospho-L-tyrosine at 516, O4'-phospho-L-tyrosine at 702, O4'-phospho-L-tyrosine at 706, O4'-phospho-L-tyrosine at 707, O4'-phospho-L-tyrosine at 817}
Evidence (PubMed): 11251075, 16187212, 15122257

(63) Complex assembly
Equation: TRKA (NTRK1) {N4-glycosyl-L-asparagine} [integral to membrane] + NEDD4-2 (NEDD4L) => TRKA/NEDD4-2 [integral to membrane]
Where:
  TRKA/NEDD4-2 = complex of NEDD4-2 (NEDD4L), TRKA (NTRK1) {N4-glycosyl-L-asparagine}
Evidence (PubMed): 16701206
Leads to: step 64

(64) Complex assembly
Equation: NGF (dimer) [extracellular region] + 2 TRKA/NEDD4-2 [integral to membrane] => NGF (dimer)/TRKA/NEDD4-2 {inactive} [integral to membrane]
Where:
  NGF (dimer)/TRKA/NEDD4-2 {inactive} = complex of 2 NGF, 2 NEDD4-2 (NEDD4L) {phosphorylated residue}, 2 TRKA (NTRK1) {ubiquitinylated lysine, N4-glycosyl-L-asparagine, O4'-phospho-L-tyrosine at 490, O4'-phospho-L-tyrosine at 670, O4'-phospho-L-tyrosine at 674, O4'-phospho-L-tyrosine at 675, O4'-phospho-L-tyrosine at 785}
Evidence (PubMed): 16701206
Leads to: ubiquitin-dependent protein catabolic process

(65) Complex assembly
Equation: PI3K {form 2} [cytoplasm] + RAS family/GDP {active} [plasma membrane] => RAS family/GTP/PI3K {active} [plasma membrane]
Where:
  RAS family/GTP/PI3K {active} = complex of P110-alpha (PIK3CA), PIK3R1, RAS family, GTP
Evidence (PubMed): 8052307
Leads to: step 66

(66) Complex assembly
Inputs: RAS family/GTP/PI3K {active}
Takes place in: plasma membrane

(67) Complex assembly
Equation: 2 TRKB (NTRK2) {N4-glycosyl-L-asparagine} [integral to membrane] + BDNF (dimer) [extracellular region] => BDNF (dimer)/TRKB {inactive} [integral to membrane]
Where:
  BDNF (dimer)/TRKB {inactive} = complex of 2 BDNF, 2 TRKB (NTRK2) {ubiquitinylated lysine, N4-glycosyl-L-asparagine, O4'-phospho-L-tyrosine at 516, O4'-phospho-L-tyrosine at 702, O4'-phospho-L-tyrosine at 706, O4'-phospho-L-tyrosine at 707, O4'-phospho-L-tyrosine at 817}
Evidence (PubMed): 16701206

(68) Complex assembly
Equation: NT3 (dimer) [extracellular region] + 2 TRKA (NTRK1) {N4-glycosyl-L-asparagine} [integral to membrane] => NT3 (dimer)/TRKA {active} [integral to membrane]
Inhibited by: p75(NTR) (NGFR) {N4-glycosyl-L-asparagine} [integral to membrane]
Where:
  NT3 (dimer)/TRKA {active} = complex of 2 TRKA (NTRK1) {N4-glycosyl-L-asparagine, O4'-phospho-L-tyrosine at 490, O4'-phospho-L-tyrosine at 670, O4'-phospho-L-tyrosine at 674, O4'-phospho-L-tyrosine at 675, O4'-phospho-L-tyrosine at 785}, 2 NT3 (NTF3)
Evidence (PubMed): 7972023, 10207144, 8356095, 11150291

(69)
Inputs: EHD4 {active}

(70) Complex assembly
Equation: NT-4/5 (dimer) [extracellular region] + 2 TRKB (NTRK2) {N4-glycosyl-L-asparagine} [integral to membrane] => NT-4/5 (dimer)/TRKB {active} [extracellular region]
Inhibited by: p75(NTR) (NGFR) {N4-glycosyl-L-asparagine} [integral to membrane]
Where:
  NT-4/5 (dimer) = complex of 2 NT-4/5 (NTF4)
Evidence (PubMed): 9927421, 1375038

(71) Complex assembly
Inputs: RAS family/GDP {active}
Takes place in: plasma membrane

(72) Complex assembly
Equation: NT3 (dimer) [extracellular region] + 2 TRKB (NTRK2) {N4-glycosyl-L-asparagine} [integral to membrane] => NT3 (dimer)/TRKB {active} [extracellular region]
Inhibited by: p75(NTR) (NGFR) {N4-glycosyl-L-asparagine} [integral to membrane]
Where:
  NT3 (dimer)/TRKB {active} = complex of 2 TRKB (NTRK2) {N4-glycosyl-L-asparagine, O4'-phospho-L-tyrosine at 516, O4'-phospho-L-tyrosine at 702, O4'-phospho-L-tyrosine at 706, O4'-phospho-L-tyrosine at 707, O4'-phospho-L-tyrosine at 817}, 2 NT3 (NTF3)
Evidence (PubMed): 10207144, 9927421

(73) Complex assembly
Equation: c-Abl (ABL1) + TRKA (NTRK1) {N4-glycosyl-L-asparagine} [integral to membrane] => TRKA/c-Abl [integral to membrane]
Where:
  TRKA/c-Abl = complex of c-Abl (ABL1), TRKA (NTRK1) {glycosylated residue}
Evidence (PubMed): 10679771

Members (63): ABL1, ACKR1, BDNF, CCND1, CDC42, CRK, CRKL, DNAJA3, DNM1, DOCK1, DYNLT1, EHD4, ELMO1, FAIM, FRS2, FRS3, GAB1, GAB2, GIPC1, GRB2, HRAS, KIDINS220, KRAS, MAGED1, MAP2K1, MAPK1, MAPK3, MATK, MCF2L, NEDD4L, NGF, NGFR, NRAS, NTF3, NTF4, NTRK1, NTRK2, NTRK3, PIK3CA, PIK3R1, PLCG1, PRKCI, PRKCZ, PTPN11, Q86YL6, RAC1, RAP1A, RAP1B, RAPGEF1, RASA1, RASGRF1, RGS19, RHOA, RHOG, RIT1, RIT2, SHC1, SHC2, SHC3, SOS1, SQSTM1, STAT3, TIAM1